Reaction catalysed:
- N-acetyl-beta-alanine + H2O = beta-alanine + acetate
Rhea reactions: N-acetyl-beta-alanine + H2O = beta-alanine + acetate (RHEA:23212)

This is EC 3.5.1.21, N-acetyl-beta-alanine deacetylase.
Class: Hydrolases (EC 3.-.-.-) > Acting on carbon-nitrogen bonds, other than peptide bonds (EC 3.5.-.-) > In linear amides (EC 3.5.1.-)
